Biomarkers of resistance to immunotherapy
Molecular Biomarkers of Primary and Acquired Resistance to T‐Cell‐Mediated Immunotherapy in Cancer: Landscape, Clinical Implications, and Future Directions. Young Kwang Chae, et al. Oncologist. 2018 Apr;23(4):410-421. PMC5896702, F2

Biomarkers of resistance to immunotherapy. Tumor cells can evade T‐cell attack after immunotherapy via primary or acquired mechanisms of resistance. Potential biomarkers of primary resistance include the following: negative PD‐L1 expression (A); low neoantigen or mutation load (B); MMR proficiency leading to decreased neoantigens (C); low levels of TILs in the tumor parenchyma (D); increased frequency of circulating MDSCs (E); decreased levels of IDO (F); deleterious mutations in the IFN‐γ pathway, including in the IFNGR (G); loss of function mutations in JAK 1/2 (H); amplification of MDM2 (I); and increased VEGF signaling (J). Acquired resistance biomarkers include the following: loss of MHC I molecules, leading to inability of T cells to recognize neoantigens via the TCR (K); acquired mutations in JAK 1/2 (L); loss of immunodominant neoantigens (M); and upregulation of suppressors such as TIM‐3 or LAG‐3 (N). Biomarkers can be based on decreased or loss of function (red Xs) or may be upregulated during resistance (red upward arrows).Abbreviations: APC, antigen‐presenting cell; CTLA‐4, cytotoxic T‐lymphocyte‐associated protein 4; IDO, indoleamine 2,3‐dioxygenase; IFN‐γ, interferon‐γ; IFNGR, interferon‐γ receptor; JAK 1/2, Janus kinase 1 and 2; LAG‐3, lymphocyte‐activation gene‐3; MDM2, murine double minute 2; MDSC, myeloid‐derived suppressor cell; MHC I, major histocompatibility class I; MMR, mismatch repair; PD‐1, 2programmed cell death protein 1; PD‐L1, programmed cell death ligand 1; STING, stimulator of interferon genes; TCR, T‐cell receptor; TIL, tumor‐infiltrating lymphocyte; TIM‐3, T‐cell immunoglobulin mucin‐3; VEGF, vascular endothelial growth factor.

Automatic matches of the figure's words to Homo sapiens gene names (unchecked): APC, CD80, CD86, LAG3, JAK1, JAK2, MDM2
